# CCAP
Organism: Drosophila melanogaster
Protein name: Cardioactive peptide

Receptors in cell-cell communication lists:
1. AkhR: listed by FlyPhoneDB, FlyPhoneDB2; other; high rank; annotation
2. CCAP-R (Cardioacceleratory peptide receptor): listed by FlyPhoneDB, FlyPhoneDB2; other; high rank; annotation